# Vimseltinib dihydrate
KEGG drug D13166
Also called: Romvimza (TN)

## Properties
Formula: C23H25N7O2. 2H2O
Exact mass: 467.2281
Mol weight: 467.52

## Efficacy
Antineoplastic

## Diseases
Tenosynovial giant cell tumor

## Targets
CSF1R (FMS, CD115)

## Pathways of the targets
MAPK signaling pathway (hsa04010)
Cytokine-cytokine receptor interaction (hsa04060)
PI3K-Akt signaling pathway (hsa04151)
Osteoclast differentiation (hsa04380)
Pathways in cancer (hsa05200)

## Classification
Anatomical Therapeutic Chemical (ATC) classification > L ANTINEOPLASTIC AND IMMUNOMODULATING AGENTS > L01 ANTINEOPLASTIC AGENTS > L01E PROTEIN KINASE INHIBITORS > L01EX Other protein kinase inhibitors > L01EX29 Vimseltinib
USP drug classification > Antineoplastics > Molecular Target Inhibitors > Multitargeted Kinase Inhibitors, CSF1R > Vimseltinib
Target-based classification of drugs > Signaling molecules and receptors > Cytokine receptors > CSF and other factor receptors > CSF1R (FMS, CD115)
New drug approvals in the USA [br08319.html] > New molecular entities and new therapeutic biological products
New drug approvals in Europe [br08329.html] > European public assessment reports (EPAR) authorised medicine
New drug approvals in the USA, Europe and Japan [br08328.html] > Approval dates by FDA, EMA and PMDA

## Comment
ATC code: L01EX29
Chemical structure group: DG03359
Product (DG03359): D13166<US>

## Cross-references
CAS: 3084810-15-8
PubChem: 519518016
